CUL5-elongin-A-B-C-RBX1 (CUL5-elongin-A-B-C-RBX1 E3 ubuquitin ligase complex)
Signalling relations curated in SPIKE. Organism: Homo sapiens.

Complex with members: CUL5, ELOA, ELOC, ELOB, RBX1
Downstream: CUL5-elongin-A-B-C-RBX1 inhibits (-) RNA polymerase II by mrna stability, acting on POLR2L [Harreman 2009, PMID 19920177]